Events in order:
1. Molecular initiating event: Decrease, 20-hydroxyecdysone [molecular level]
2. Key event: Decrease, knickkopf gene [cellular level]
3. Key event: Decrease, Chitin laminar organization [tissue level]
4. Key event: Decrease, Prevent chitin degradation by chitinases [tissue level]
5. Key event: Weak, Procuticle protection [organ level]
6. Key event: Decrease, New cuticle secretion [organ level]
7. Key event: Increase, Incomplete ecdysis [individual level]
8. Key event: Increase, developmental abnormalities [individual level]
9. Key event: Increase, Mortality [individual level]

Causal links:
- Decrease, 20-hydroxyecdysone leads to Decrease, knickkopf gene (adjacent, evidence moderate, quantitative understanding moderate)
- Decrease, knickkopf gene leads to Decrease, Chitin laminar organization (adjacent, evidence moderate, quantitative understanding moderate)
- Decrease, knickkopf gene leads to Decrease, Prevent chitin degradation by chitinases (adjacent, evidence moderate, quantitative understanding moderate)
- Decrease, Chitin laminar organization leads to Weak, Procuticle protection (adjacent, evidence moderate, quantitative understanding moderate)
- Decrease, Prevent chitin degradation by chitinases leads to Weak, Procuticle protection (adjacent, evidence moderate, quantitative understanding moderate)
- Weak, Procuticle protection leads to Decrease, New cuticle secretion (adjacent, evidence moderate, quantitative understanding moderate)
- Decrease, New cuticle secretion leads to Increase, Incomplete ecdysis (adjacent, evidence moderate, quantitative understanding moderate)
- Increase, Incomplete ecdysis leads to Increase, developmental abnormalities (adjacent, evidence moderate, quantitative understanding moderate)
- Increase, developmental abnormalities leads to Increase, Mortality (adjacent, evidence moderate, quantitative understanding moderate)

Name: Knickkopf leading to mortality
Adverse outcome pathway 467, AOP-Wiki

Abstract:
On the basis of the literature, we propose the AOP associated with the molting process. During growth, insects must undergo a process of molting along with the development of their cuticles, in which old cuticles are replaced with new ones. Chitinase present in the molting fluid breaks down chitin in old cuticles, providing a substrate for the synthesis of new cuticles. The presence of the chitin-binding protein Knickkopf (Knk) in a new procuticle under development has been shown to be important for protecting chitin from degradation by active chitinase. Knockout and repression of the KnK gene result in chitinase-dependent degradation of chitin in new cuticles, molt defects, developmental arrest, and mortality.
This process affects chitin laminar organization and is prevented by chitinases. This results in the weakening of procuticle protection and a decrease in of new cuticle secretion. And it induces an incomplete moulting process, which causes malformations and increases the mortality rate of immature individuals

Development strategy:
Based on a literature review, we proposed the conceptual AOP framework associated with Knickkopf, leading to mortality. Based on the paper, the molecular mechanism of Knickkopf's molting is relatively clear. However, the supporting information on Knickkopf and related KEs is not sufficient yet. We believe our animal model experiment data and further gene analysis can validate the key regulators in the suggested AOP. Then, we can suggest essentiality and evidence for each KEs based on animal model studies. The process for this AOP validation needs at least one year. This AOP is related to the molting process and it is thought that it will be helpful for research use together with the existing AOP (4, 358~361).

Known modulating factors:
Modulating Factor (MF) | Influence or Outcome | KER(s) involved
| |